STARD10: pathway-derived functional interactions
Reactome functional interaction network. Organism: Homo sapiens.

- STARD10 is acted on by [catalysis] CSNK2A1, CSNK2A2, CSNK2B.
- STARD10 is functionally linked, without direction, to [same complex, shared input] LPCAT1.